MNXR118504: baicalein 7-O-glucuronosyltransferase

Reaction: UDP (MNXM1102128) + wogonin 7-O-beta-D-glucuronate (MNXM4879) = UDP-alpha-D-glucuronate (MNXM1104890) + wogonin (MNXM4878)
Mass and charge balanced.
EC numbers: 2.4.1.253 (baicalein 7-O-glucuronosyltransferase)

The same reaction in each source database:
- MetaCyc RXN-14060: UDP-alpha-D-glucuronate + wogonin => UDP + wogonin 7-O-beta-D-glucuronate + H+
- Rhea 28322: wogonin + UDP-alpha-D-glucuronate = wogonin 7-O-beta-D-glucuronate + UDP
- SABIO-RK 14555: Wogonin + UDP-D-glucuronate = UDP + Oroxindin
- ModelSEED rxn47969: UDPglucuronate + Wogonin = UDP + oroxindin
